Reactions and enzymes of one metabolic pathway
1. L-alanine + 2-oxoglutarate = pyruvate + L-glutamate
   enzyme: aspartate transaminase (EC 2.6.1.1) [Homo sapiens GOT1L1, GOT1, GOT2; Mus musculus Got1l1, Got1, Got2; Saccharomyces cerevisiae S288C AAT2, AAT1; Escherichia coli K-12 aspC; Arabidopsis thaliana ASP1, ASP2, ASP3, ASP4, ASP5, PAT; Bacillus subtilis subsp. subtilis str. 168 aspB, yhdR]; alanine-oxo-acid transaminase (EC 2.6.1.12); alanine transaminase (EC 2.6.1.2) [Homo sapiens GPT, GPT2; Mus musculus Gpt, Gpt2; Saccharomyces cerevisiae S288C ALT1; Escherichia coli K-12 alaA, alaC; Arabidopsis thaliana ALAAT1, ALAAT2, GGAT1, GGAT2]; 2-aminoethylphosphonate-pyruvate transaminase (EC 2.6.1.37); 2-aminoadipate transaminase (EC 2.6.1.39) [Homo sapiens AADAT; Mus musculus Aadat; Saccharomyces cerevisiae S288C ARO8]; glycine transaminase (EC 2.6.1.4) [Homo sapiens AADAT; Mus musculus Aadat; Arabidopsis thaliana GGAT1, GGAT2]; branched-chain-amino-acid transaminase (EC 2.6.1.42) [Homo sapiens BCAT1, BCAT2; Mus musculus Bcat1, Bcat2; Saccharomyces cerevisiae S288C BAT1, BAT2; Escherichia coli K-12 ilvE; Arabidopsis thaliana BCAT1, BCAT2, BCAT3, BCAT5, BCAT6; Bacillus subtilis subsp. subtilis str. 168 ilvE, ilvK]; tyrosine transaminase (EC 2.6.1.5) [Homo sapiens TAT; Mus musculus Tat; Arabidopsis thaliana ISS1, TAT]; glutamate-prephenate aminotransferase (EC 2.6.1.79) [Arabidopsis thaliana PAT]
   note: natural substrates
   ids: KEGG R00258; MetaCyc ALANINE-AMINOTRANSFERASE-RXN,RXN-13698; SABIO-RK 763; BRENDA BR47397
Gene names in square brackets are Swiss-Prot proteins with that EC number.

Pathway: L-alanine degradation III (MetaCyc pathway; reactions matched in BKMS-react)